Working model for Mek/Erk signaling in mouse ESCs
Erk signaling is indispensable for genomic stability and self-renewal of mouse embryonic stem cells. Haixia Chen, et al. Proc Natl Acad Sci U S A. 2015 Nov 3;112(44):E5936-E5943. PMC4640739, F7

Working model for Mek/Erk signaling in mouse ESCs. (A) Mek might suppress the expression of pluripotency genes through Erk-dependent and -independent pathways. In addition to its role in repressing Prdm14 and Nanog, Erk signaling is required for cell proliferation, cell-cycle progression, and telomere-length maintenance as well as suppression of apoptosis. (B) Upon Erk KO, Mek and its Erk-independent pathway are activated (marked by a red arrow) to perturb the pluripotency regulation network.

Candidate Homo sapiens genes, from OCR of the figure and alias matching: NANOG, PRDM14, TBX3, KLF4
